UMP biosynthesis via de novo pathway in Pseudomonas fluorescens (strain ATCC BAA-477 / NRRL B-23932 / Pf-5)

Class: Pyrimidine metabolism

Sub-pathway: (S)-dihydroorotate from bicarbonate
Step 2 of 3: Aspartate carbamoyltransferase catalytic subunit, gene pyrB (PFL_5833), UniProt Q4K4E2, EC 2.1.3.2
  carbamoyl phosphate + L-aspartate = N-carbamoyl-L-aspartate + phosphate + H(+) [RHEA:20013]
  Evidence for the pathway: by sequence model
Step 3 of 3: Dihydroorotase, gene pyrC (PFL_4855), UniProt Q4K747, EC 3.5.2.3
  (S)-dihydroorotate + H2O = N-carbamoyl-L-aspartate + H(+) [RHEA:24296]
  Cofactors: Zn(2+)
  Function: Catalyzes the reversible cyclization of carbamoyl aspartate to dihydroorotate.
  Evidence for the pathway: by sequence model

Sub-pathway: orotate from (S)-dihydroorotate (quinone route)
Step 1 of 1: Dihydroorotate dehydrogenase (quinone), gene pyrD (PFL_1877), UniProt Q4KFI7, EC 1.3.5.2
  (S)-dihydroorotate + a quinone = orotate + a quinol [RHEA:30187]
  Cofactors: FMN
  Location: Cell membrane; Peripheral membrane protein
  Function: Catalyzes the conversion of dihydroorotate to orotate with quinone as electron acceptor.
  Evidence for the pathway: by sequence model

Sub-pathway: UMP from orotate
Step 1 of 2: Orotate phosphoribosyltransferase, gene pyrE (PFL_6056), UniProt Q4K3R9, EC 2.4.2.10
  orotidine 5'-phosphate + diphosphate = orotate + 5-phospho-alpha-D-ribose 1-diphosphate [RHEA:10380]
  Cofactors: Mg(2+)
  Evidence for the pathway: by sequence model
Step 2 of 2: Orotidine 5'-phosphate decarboxylase, gene pyrF (PFL_1754), UniProt Q4KFV3, EC 4.1.1.23
  orotidine 5'-phosphate + H(+) = UMP + CO2 [RHEA:11596]
  Evidence for the pathway: by sequence model
